Candidate Homo sapiens genes, from OCR of the figure and alias matching: LIPE, GPHA2, PDE1A, PDE1C, PDE1B, TPK1

Caption: Regulatory models of cAMP-PKA signaling pathway in C. albicans.
Paper: The regulation of hyphae growth in Candida albicans. Hui Chen, et al. Virulence. 2020;11(1):337-348. PMC7161696, Figure 3
Pathway figure: Regulatory models of cAMP-PKA signaling pathway in C
